LONP1 (lon peptidase 1, mitochondrial)
Signalling relations curated in SPIKE. Organism: Homo sapiens.

- Interacts with: TSC22D1 (Y2H) [PMID 17145710, 17353931]; MAP3K3 (Y2H) [PMID 17145710]